Organism: Bacillus cereus (strain G9842)

Member: Phosphatidylglycerol--prolipoprotein diacylglyceryl transferase, gene lgt (BCG9842_B5676), UniProt B7IPS6, EC 2.5.1.145
  L-cysteinyl-[prolipoprotein] + a 1,2-diacyl-sn-glycero-3-phospho-(1'-sn-glycerol) = an S-1,2-diacyl-sn-glyceryl-L-cysteinyl-[prolipoprotein] + sn-glycerol 1-phosphate + H(+) [RHEA:56712]
  Location: Cell membrane; Multi-pass membrane protein
  Function: Catalyzes the transfer of the diacylglyceryl group from phosphatidylglycerol to the sulfhydryl group of the N-terminal cysteine of a prolipoprotein, the first step in the formation of mature lipoproteins.
  Evidence for the pathway: by sequence model

Pathway: lipoprotein biosynthesis (diacylglyceryl transfer) (protein modification) in Bacillus cereus (strain G9842).
